Curated chemical-gene interactions, Comparative Toxicogenomics Database
Organism: Rattus norvegicus

Effects on cell and tissue processes:
- 1-aminobenzotriazole affects the reaction [the compound results in increased cell death], in Hepatocytes, Cells (PMID 19059302)
- Amitrole promotes the reaction [the compound results in increased cell death], in Hepatocytes, Cells (PMID 19059302)
- the compound results in increased cell death, in Hepatocytes, Cells (PMID 19059302)
- Dicumarol promotes the reaction [the compound results in increased cell death], in Hepatocytes, Cells (PMID 19059302)
- isoborneol promotes the reaction [the compound results in increased cell death], in Hepatocytes, Cells (PMID 19059302)
- 1-aminobenzotriazole inhibits the reaction [the compound results in decreased regulation of mitochondrial membrane potential], in Hepatocytes, Cells (PMID 19059302)
- the compound results in decreased regulation of mitochondrial membrane potential, in Hepatocytes, Cells (PMID 19059302)
- Dicumarol promotes the reaction [the compound results in decreased regulation of mitochondrial membrane potential], in Hepatocytes, Cells (PMID 19059302)
- isoborneol promotes the reaction [the compound results in decreased regulation of mitochondrial membrane potential], in Hepatocytes, Cells (PMID 19059302)
- the compound results in increased response to oxidative stress, in Hepatocytes, Cells (PMID 19059302)
- Mannitol affects the reaction [the compound results in increased response to oxidative stress], in Hepatocytes, Cells (PMID 19059302)
- Propylthiouracil affects the reaction [the compound results in increased response to oxidative stress], in Hepatocytes, Cells (PMID 19059302)
- tempol affects the reaction [the compound results in increased response to oxidative stress], in Hepatocytes, Cells (PMID 19059302)

Compound: Amodiaquine (MeSH D000655)
